Organism: Streptococcus pyogenes serotype M3 (strain SSI-1)

Member: Arginine regulator, gene argR1 (SPs0664), UniProt P0CZ69
  Location: Cytoplasm
  Function: Regulates the transcription of the arc operon, involved in arginine catabolism.

Sub-pathway: carbamoyl phosphate from L-arginine
Step 1 of 2: Arginine deiminase, gene arcA (SPs0666), UniProt P0CZ65, EC 3.5.3.6
  L-arginine + H2O = L-citrulline + NH4(+) [RHEA:19597]
  Location: Cytoplasm
  Evidence for the pathway: by sequence model
Step 2 of 2: Ornithine carbamoyltransferase, catabolic, gene arcB (SPs0668), UniProt P0DC83, EC 2.1.3.3
  carbamoyl phosphate + L-ornithine = L-citrulline + phosphate + H(+) [RHEA:19513]
  Location: Cytoplasm

Pathway: L-arginine degradation via ADI pathway (amino-acid degradation) in Streptococcus pyogenes serotype M3 (strain SSI-1).
